Data on one enzyme class from the literature (BRENDA) (part 7 of 11)
Reaction: 5,10-methylenetetrahydrofolate + glycine + H2O = tetrahydrofolate + L-serine
Reaction and mechanism in Vigna radiata: 5,10-methylenetetrahydrofolate + glycine + H2O = tetrahydrofolate + L-serine (enzyme exhibits threonine aldolase activity (EC 4.1.2.5), but the two enzymes are distinct) [Ogawa 2000]
Natural substrates and products in Vigna radiata: L-serine + tetrahydrofolate -> glycine + 5,10-methylenetetrahydrofolate + H2O (regulatory protein) [Rao 1982]; L-serine + tetrahydrofolate -> glycine + 5,10-methylenetetrahydrofolate + H2O (key enzyme of serine pathway for assimilation of C1-compounds) [Rao 1982]; L-serine + tetrahydrofolate -> glycine + 5,10-methylenetetrahydrofolate + H2O [Ogawa 2000]
Substrates and products in Vigna radiata: L-serine + tetrahydrofolate <=> glycine + 5,10-methylenetetrahydrofolate + H2O [Rao 1982]; review and comparison of enzyme activity, threonine aldolase and allothreonine aldolase activity from various sources [Ogawa 2000]
Cofactors in Vigna radiata: pyridoxal 5'-phosphate (not essential) [Rao 1982]; pyridoxal 5'-phosphate [Ogawa 2000]
Inhibitors (-) in Vigna radiata: aminopterin [Rao 1982]; D-cycloserine [Rao 1982]; Dichloromethotrexate [Rao 1982]; DL-2-methylserine [Rao 1982]; DL-O-Methylserine [Rao 1982]; glycine [Rao 1982]; methotrexate [Rao 1982]; O-phosphoserine [Rao 1982]; 4-chloro-L-threonine [Ogawa 2000]
Ki in Vigna radiata: 2.02 mM for D-cycloserine [Rao 1982]; 2.3 mM for glycine [Rao 1982]
KM in Vigna radiata: 1.8 mM for L-serine [Rao 1982]
Specific activity in Vigna radiata: review [Ogawa 2000]
Localisation in Vigna radiata: cytoplasm [Rao 1982]
Source tissue in Vigna radiata: seed (germinating) [Rao 1982]
Subunits in Vigna radiata: homotetramer (4 * 50000, SDS-PAGE) [Rao 1982]; homotetramer (review) [Ogawa 2000]
Molecular weight in Vigna radiata: 50000 Da (4 * 50000, SDS-PAGE) [Rao 1982]; 205000 Da (gel filtration) [Rao 1982]; review [Ogawa 2000]
pH optimum in Vigna radiata: 8.5 [Rao 1982]
pH range in Vigna radiata: 6.5-9.5 (about half-maximal activity at pH 6.5 and 9.5) [Rao 1982]
Temperature optimum in Vigna radiata: 35 °C (2 optima: 35°C and 55°C) [Rao 1982]; 55 °C (2 optima: 35°C and 55°C) [Rao 1982]
Temperature range in Vigna radiata: 25-75 °C (about half-maximal activity at 25°C and 75°C) [Rao 1982]
Stability in Vigna radiata: 2-mercaptoethanol stabilizes [Rao 1982]; dialysis inactivates [Rao 1982]; EDTA stabilizes [Rao 1982]; KCl, NaCl or LiCl: denaturation, folate protects [Rao 1982]; L-serine stabilizes [Rao 1982]; tetrahydrofolate stabilizes [Rao 1982]
Natural substrates and products in Bombyx mori: 5,10-methylenetetrahydrofolate + glycine + H2O <=> tetrahydrofolate + L-serine [Haque 2019]; tetrahydrofolate + L-serine <=> 5,10-methylenetetrahydrofolate + glycine + H2O [Haque 2019]
Cofactors in Bombyx mori: pyridoxal 5'-phosphate [Haque 2019]
KM in Bombyx mori: 0.003 mM for tetrahydrofolate (mutant enzyme H135A, in the presence of NADP+, at pH 3.0 and 30°C) [Haque 2019]; 0.0031 mM for tetrahydrofolate (mutant enzyme H119A, in the presence of NADP+, at pH 3.0 and 30°C) [Haque 2019]; 0.014 mM for tetrahydrofolate (mutant enzyme H132A, in the presence of NADP+, at pH 3.0 and 30°C) [Haque 2019]; 0.055 mM for tetrahydrofolate (wild type enzyme, in the presence of NADP+, at pH 3.0 and 30°C) [Haque 2019]; 1.8 mM for L-serine (wild type enzyme, in the presence of NADP+, at pH 3.0 and 30°C) [Haque 2019]; 3.3 mM for L-serine (mutant enzyme H135A, in the presence of NADP+, at pH 3.0 and 30°C) [Haque 2019]; 4.2 mM for L-serine (mutant enzyme H119A, in the presence of NADP+, at pH 3.0 and 30°C) [Haque 2019]
kcat/KM in Bombyx mori: 0.00065 mM-1 s-1 for L-serine (mutant enzyme H119A, in the presence of NADP+, at pH 3.0 and 30°C) [Haque 2019]; 0.00071 mM-1 s-1 for L-serine (mutant enzyme H135A, in the presence of NADP+, at pH 3.0 and 30°C) [Haque 2019]; 0.0022 mM-1 s-1 for L-serine (wild type enzyme, in the presence of NADP+, at pH 3.0 and 30°C) [Haque 2019]; 0.011 mM-1 s-1 for tetrahydrofolate (mutant enzyme H132A, in the presence of NADP+, at pH 3.0 and 30°C) [Haque 2019]; 0.047 mM-1 s-1 for tetrahydrofolate (mutant enzyme H135A, in the presence of NADP+, at pH 3.0 and 30°C) [Haque 2019]; 0.074 mM-1 s-1 for tetrahydrofolate (mutant enzyme H119A, in the presence of NADP+, at pH 3.0 and 30°C) [Haque 2019]; 0.081 mM-1 s-1 for tetrahydrofolate (wild type enzyme, in the presence of NADP+, at pH 3.0 and 30°C) [Haque 2019]
Source tissue in Bombyx mori: fat body [Haque 2019]; hemocyte [Haque 2019]; larva [Haque 2019]; midgut [Haque 2019]; ovary (highest expression) [Haque 2019]; silk gland [Haque 2019]; testis (high expression) [Haque 2019]
Variants in Bombyx mori: H119A (the mutant shows reduced activity compared to the wild type enzyme) [Haque 2019]; H132A (the mutant shows reduced activity compared to the wild type enzyme) [Haque 2019]; H135A (the mutant shows reduced activity compared to the wild type enzyme) [Haque 2019]
Subunits in Bombyx mori: x * 50000, SDS-PAGE [Haque 2019]
pH optimum in Bombyx mori: 3 [Haque 2019]
pH range in Bombyx mori: 2-4 (about 60% activity at pH 2.0, 100% activity at pH 3.0, about 20% activity at pH 4.0) [Haque 2019]
Temperature optimum in Bombyx mori: 30 °C [Haque 2019]
Temperature range in Bombyx mori: 25-35 °C (the enzyme shows about 35% activity at 25 or 35°C) [Haque 2019]
pH stability in Bombyx mori: 2-7 (the enzyme retains more than 50% of its activity after 30 min at pH 2.0-7.0) [Haque 2019]
Thermal stability in Bombyx mori: 20-40 °C (the enzyme retains more than 80% of its activity after 30 min at 20-40°C. After 30 min at 45-50°C, the enzyme shows about 30% residual activity. The enzyme shows about 30% activity after 30 min at pH 10-12) [Haque 2019]
Cloning in Bombyx mori: expressed in Escherichia coli BL21(DE3) cells [Haque 2019]
Purification in Bombyx mori: Ni2+-affinity column chromatography and Superdex S200 gel filtration [Haque 2019]
Reaction and mechanism in Pisum sativum: 5,10-methylenetetrahydrofolate + glycine + H2O = tetrahydrofolate + L-serine (enzyme exhibits threonine aldolase activity (EC 4.1.2.5), but the two enzymes are distinct) [Ogawa 2000]
Natural substrates and products in Pisum sativum: L-serine + tetrahydrofolate -> glycine + 5,10-methylenetetrahydrofolate + H2O (enzyme plays a pivotal role in channelling metabolites between amino acid and nucleotide metabolism) [Appaji Rao 2000]; L-serine + tetrahydrofolate -> glycine + 5,10-methylenetetrahydrofolate + H2O [Ogawa 2000]; 5,10-methylenetetrahydrofolate + glycine + H2O <=> tetrahydrofolate + L-serine [Zhang 2010]
Substrates and products in Pisum sativum: L-serine + tetrahydrofolate -> glycine + 5,10-methylenetetrahydrofolate + H2O [Bourguignon 1988]; alpha-methylserine + tetrahydrofolate -> D-alanine + 5,10-methylenetetrahydrofolate [Appaji Rao 2000, Ogawa 2000]; L-serine + tetrahydrofolate <=> glycine + 5,10-methylenetetrahydrofolate + H2O [Appaji Rao 2000]; review and comparison of enzyme activity, threonine aldolase and allothreonine aldolase activity from various sources [Ogawa 2000]
Cofactors in Pisum sativum: pyridoxal 5'-phosphate [Bourguignon 1988, Ogawa 2000]; pyridoxal 5'-phosphate (one mol/subunit bound to the epsilon-amino group of lysine) [Appaji Rao 2000]; pyridoxal 5'-phosphate (important role in maintaining the structural integrity of the enzyme by preventing the dissociation of the enzyme into subunits, in addition to its function in catalysis) [Appaji Rao 2000]; pyridoxal 5'-phosphate (dependent on) [Zhang 2010]
Inhibitors (-) in Pisum sativum: 4-chloro-L-threonine [Appaji Rao 2000, Ogawa 2000]; beta-trifluoroallothreonine [Appaji Rao 2000]; beta-trifluorothreonine [Appaji Rao 2000]; substituted hydroxylamine derivates [Appaji Rao 2000]; sulfonyl fluoride triazine derivates [Appaji Rao 2000]; Thiosemicarbazide [Appaji Rao 2000]
Specific activity in Pisum sativum: review [Ogawa 2000]
Function in Pisum sativum: physiological function (in plastids, SHMTs are thought to catalytically direct the hydroxymethyl moiety of serine into the metabolic network of H4PteGlun-bound one-carbon units) [Zhang 2010]
Localisation in Pisum sativum: mitochondrion [Bourguignon 1988, Appaji Rao 2000]; chloroplast [Zhang 2010]
Source tissue in Pisum sativum: leaf [Bourguignon 1988, Zhang 2010]
Post-translational modification in Pisum sativum: side-chain modification (in addition to the lysine residue involved in Schiff base formation with the PLP, other residues like arginine, histidine, cysteine and tryptophan essential for catalysis, review) [Appaji Rao 2000]
Subunits in Pisum sativum: homotetramer (lithium(dodecyl sulfate)-PAGE) [Bourguignon 1988]; dimer [Appaji Rao 2000]; homotetramer (actually a dimer of dimers) [Appaji Rao 2000]; homotetramer (review) [Ogawa 2000]
Molecular weight in Pisum sativum: 220000 Da (gel filtration) [Bourguignon 1988]; review [Ogawa 2000]
pH optimum in Pisum sativum: 8.5 (assay at) [Zhang 2010]
Purification in Pisum sativum: partial by chloroplast preparation [Zhang 2010]
Application in Pisum sativum: medicine (enzyme is a potential target for cancer chemotherapy) [Appaji Rao 2000, Ogawa 2000]
Reaction and mechanism in Glycine max: 5,10-methylenetetrahydrofolate + glycine + H2O = tetrahydrofolate + L-serine (mechanism) [Mitchell 1986]
Natural substrates and products in Glycine max: L-serine + tetrahydrofolate -> glycine + 5,10-methylenetetrahydrofolate + H2O (main glycine source for purine biosynthetic pathway in ureide biogenesis) [Mitchell 1986]; 5,10-methylenetetrahydrofolate + glycine + H2O <=> tetrahydrofolate + L-serine [Kandoth 2017]; tetrahydrofolate + L-serine <=> 5,10-methylenetetrahydrofolate + glycine + H2O [Kandoth 2017]
Substrates and products in Glycine max: L-serine + tetrahydrofolate <=> glycine + 5,10-methylenetetrahydrofolate + H2O [Mitchell 1986]
Cofactors in Glycine max: pyridoxal 5'-phosphate [Kandoth 2017]
Inhibitors (-) in Glycine max: 5,10-methenyltetrahydrofolate [Mitchell 1986]; 5,10-methylene-5,6,7,8-tetrahydrofolic acid [Mitchell 1986]; 5-methyl-5,6,7,8-tetrahydrofolate [Mitchell 1986]; glycine [Mitchell 1986]; KCl [Mitchell 1986]; not: methionine, S-adenosyl-L-methionine, XMP, IMP, phosphoglycerate [Mitchell 1986]; NaCl [Mitchell 1986]; tetrahydrofolate derivatives [Mitchell 1986]
Ki in Glycine max: 1.8 mM for 5-methyl-5,6,7,8-tetrahydrofolate [Mitchell 1986]; 2.9 mM for 5,10-methylene-5,6,7,8-tetrahydrofolic acid [Mitchell 1986]; 3 mM for glycine [Mitchell 1986]; 3 mM for 5,10-methenyltetrahydrofolate [Mitchell 1986]
KM in Glycine max: 0.25 mM for tetrahydrofolate [Mitchell 1986]; 1.5 mM for L-serine [Mitchell 1986]
Specific activity in Glycine max: 11.9 µmol/min/mg [Mitchell 1986]
Function in Glycine max: physiological function (the enzyme has additional functions aside from its main enzymatic role in soybean cyst nematode resistance) [Kandoth 2017]
Source tissue in Glycine max: nodule (inoculated with Rhizobium japonicum strain 311b142) [Mitchell 1986]
Subunits in Glycine max: homotetramer (4 * 55000, SDS-PAGE) [Mitchell 1986]
Molecular weight in Glycine max: 55000 Da (4 * 55000, SDS-PAGE) [Mitchell 1986]; 230000 Da [Mitchell 1986]
pH optimum in Glycine max: 8.5 [Mitchell 1986]
pH range in Glycine max: 7.3-9.5 (about half-maximal activity at pH 7.3 and about 60% of maximal activity at 9.5) [Mitchell 1986]; 9.5 (no activity above) [Mitchell 1986]
Stability in Glycine max: L-serine stabilizes [Mitchell 1986]
Storage in Glycine max: -20°C, 8 weeks [Mitchell 1986]
Cloning in Glycine max: expressed in Escherichia coli GS245(DE3)pLysS cells [Kandoth 2017]
Natural substrates and products in Glutamicibacter nicotianae: 5,10-methylenetetrahydrofolate + glycine + H2O <=> tetrahydrofolate + L-serine [Jiang 2015]; tetrahydrofolate + L-serine <=> 5,10-methylenetetrahydrofolate + glycine + H2O [Jiang 2015]
Substrates and products in Glutamicibacter nicotianae: DL-3-phenylserine + ? -> benzaldehyde + ? [Jiang 2015]
Cofactors in Glutamicibacter nicotianae: pyridoxal 5'-phosphate [Jiang 2015]
Metals and ions in Glutamicibacter nicotianae: Ba2+ (102.58% activity at 1 mM) [Jiang 2015]; Mg2+ (108.38% activity at 1 mM) [Jiang 2015]
Activators (+) in Glutamicibacter nicotianae: EDTA (101.25% activity at 1% (v/v)) [Jiang 2015]
Inhibitors (-) in Glutamicibacter nicotianae: CO(NH2)2 (60.59% residual activity at 1 mM) [Jiang 2015]; Co2+ (60.03% residual activity at 1 mM) [Jiang 2015]; Cu2+ (8.95% residual activity at 1 mM) [Jiang 2015]; dithiothreitol (59.29% residual activity at 1 mM) [Jiang 2015]; Fe2+ (complete inhibition at 1 mM) [Jiang 2015]; Hg2+ (complete inhibition at 1 mM) [Jiang 2015]; Mn2+ (60.81% residual activity at 1 mM) [Jiang 2015]; the enzyme is not significantly influenced in activity by NH4+, Sl2+, Ca2+, Pb2+, SDS and CTAB [Jiang 2015]; Zn2+ (2.91% residual activity at 1 mM) [Jiang 2015]
KM in Glutamicibacter nicotianae: 57.86 mM for DL-3-phenylserine (wild type enzyme, at pH 7.8 and 30°C) [Jiang 2015]; 61.95 mM for DL-3-phenylserine (mutant enzyme I249L, at pH 7.8 and 30°C) [Jiang 2015]
kcat in Glutamicibacter nicotianae: 1.6 s-1 for DL-3-phenylserine (wild type enzyme, at pH 7.8 and 30°C) [Jiang 2015]; 4.8 s-1 for DL-3-phenylserine (mutant enzyme I249L, at pH 7.8 and 30°C) [Jiang 2015]
kcat/KM in Glutamicibacter nicotianae: 0.028 mM-1 s-1 for DL-3-phenylserine (wild type enzyme, at pH 7.8 and 30°C) [Jiang 2015]; 0.077 mM-1 s-1 for DL-3-phenylserine (mutant enzyme I249L, at pH 7.8 and 30°C) [Jiang 2015]
Variants in Glutamicibacter nicotianae: I249L (the catalytic efficiency of the mutant is 2.78fold higher than that of the wild type enzyme) [Jiang 2015]
Subunits in Glutamicibacter nicotianae: x * 47300, calculated from amino acid sequence [Jiang 2015]
pH optimum in Glutamicibacter nicotianae: 7.5 [Jiang 2015]
pH range in Glutamicibacter nicotianae: 7-8 (the enzyme shows more than 40% activity between pH 7.0 and 8.0. The enzyme displays less than 20% of its maximal activity at pH 5.5 and nearly no activity is detected below pH 2.5) [Jiang 2015]
Temperature optimum in Glutamicibacter nicotianae: 40 °C [Jiang 2015]
Temperature range in Glutamicibacter nicotianae: 30-65 °C (the enzyme retains over 50% of the maximal activity at 30-65°C) [Jiang 2015]
pH stability in Glutamicibacter nicotianae: 5.5-8.5 (the enzyme retains over 80% of the maximum activity over a pH range from 7.0 to 8.5 for 24 h at 4°C, and more than 70% of the maximal activity at pH 6.5. However, the enzyme exhibits a rapid decrease in activity at pH 5.5) [Jiang 2015]
Thermal stability in Glutamicibacter nicotianae: 35-55 °C (after 1 h incubation under pH 7.5, the enzyme retains over 35% of its maximal activity from 35°C to 45°C, but less than 15% at 55°C) [Jiang 2015]
Cloning in Glutamicibacter nicotianae: expressed in Escherichia coli DE3 cells [Jiang 2015]
Purification in Glutamicibacter nicotianae: glutathione Sepharose column chromatography [Jiang 2015]
Natural substrates and products in Oryza sativa Japonica Group: 5,10-methylenetetrahydrofolate + glycine + H2O <=> tetrahydrofolate + L-serine [Wang 2015]; tetrahydrofolate + L-serine <=> 5,10-methylenetetrahydrofolate + glycine + H2O [Wang 2015, Matsusaka 2021]
Cofactors in Oryza sativa Japonica Group: pyridoxal 5'-phosphate [Wang 2015, Matsusaka 2021]; 5,10-methylenetetrahydrofolate [Matsusaka 2021]; tetrahydrofolate [Matsusaka 2021]
Function in Oryza sativa Japonica Group: malfunction (a shm1mutant has chlorotic lesions and a considerably smaller, lethal phenotype under natural ambient CO2 concentrations, but can be restored to wild type with normal growth under elevated CO2 levels (0.5% CO2), showing a typical photorespiratory phenotype) [Wang 2015]; metabolism (OsSHMT interacts with ATP synthase subunit alpha, heat shock protein Hsp70, mitochondrial substrate carrier family protein, ascorbate peroxidase 1 and ATP synthase subunit beta) [Fang 2020]; physiological function (serine hydroxymethyltransferase plays a role in scavenging H2O2 to enhance rice chilling tolerance, regulation network of OsSHMT in rice under chilling stress) [Fang 2020]; malfunction (the low level of cysteine-rich proteins (lcrp) mutation indicates a decrease in cysteine-rich (CysR) prolamines, alpha-globulin, and glutelin. The levels of L-Ser, Gly, and Met in the sulfur assimilation pathway in the lcrp seeds increase significantly compared to that in the wild-type. The lcrp mutation influences the growth of shoot and root. Accumulation of cysteine-poor prolamines in the lcrp seeds. Glutelin-containing protein bodies (PBs) are smaller and distorted in the lcrp seeds compared to those in the wild-type) [Matsusaka 2021]; metabolism (the serine hydroxymethyltransferase participates in glycine-serine interconversion of one-carbon metabolism in the sulfur assimilation pathway. Cysteine-rich proteins play an important role in the formation of protein bodies in rice) [Matsusaka 2021]; physiological function (gene LCRP encodes a serine hydroxymethyltransferase, which participates in glycine-serine interconversion of one-carbon metabolism in the sulfur assimilation pathway. The serine hydroxymethyltransferase participates in the synthesis of cysteine-rich storage proteins in rice seed) [Matsusaka 2021]
Expression in Oryza sativa Japonica Group: histone H1 and nucleic acid binding protein are found to bind to the promoter region of OsSHMT and regulate its expression [Fang 2020]
Localisation in Oryza sativa Japonica Group: mitochondrion [Wang 2015]; endoplasmic reticulum [Fang 2020]
Source tissue in Oryza sativa Japonica Group: leaf (predominant expression) [Wang 2015]; panicle (young panicle) [Wang 2015]; root [Wang 2015]; stem [Wang 2015]; leaf [Matsusaka 2021]; seed [Matsusaka 2021]; seedling [Matsusaka 2021]
Variants in Oryza sativa Japonica Group: generation of transgenic lines DUA1 (silicon-absorbing gene (Lsi1) is overexpressed in Dular rice) and Lsi1-OX, serine hydroxymethyltransferase is up-regulated in the transgenic rice, but down-regulated in the wild-type, and the expression of its corresponding miRNA changes in an opposite way, indicating that OsSHMT may be involved in regulating the chilling tolerance of Dular. Overexpression of the Lsi1 gene (Lsi1-OX) in rice enhances its chilling tolerance, the transcription levels of histone H1 and nucleic acid binding protein are up-regulated in the Lsi1-OX rice. Lsi1-encoded protein OsNIP2;1 interacts with ATP synthase subunit beta, and the coordination of these proteins appears to function in reducing reactive oxygen species, as the H2O2 content of transgenic OsSHMT Arabidopsis thaliana is lower than that of the non-transgenic line under chilling treatment. ER-localised OsSHMT plays a role in scavenging H2O2 to enhance the chilling tolerance of Lsi1-OX rice, and ATP synthase subunit beta is an intermediate junction between OsNIP2;1 and OsSHMT. OsNIP2;1 is localised in the cytoplasm [Fang 2020]; the lcrp mutation is induced by treatment with N-methyl-N-nitrosourea (MNU), resulting in the reduction of prolamines and alpha-globulin levels in rice seeds. Mutant lcrp lines have a decreased level of CysR proteins, analysis of lcrp mutant lines EM49, EM811, EM1367, EM1593, and PM1031. Genotyping and DNA and amino acid sequence analysis of lcrp mutants, overview [Matsusaka 2021]
Cloning in Oryza sativa Japonica Group: gene LCRP, DNA and amino acid sequence determination and analysis, generation of a genetic linkage map of the LCRP gene [Matsusaka 2021]
Substrates and products in Leishmania donovani: 5,10-methylenetetrahydrofolate + glycine + H2O <=> tetrahydrofolate + L-serine [Vatsyayan 2007]; L-serine + tetrahydrofolate -> glycine + 5,10-methylenetetrahydrofolate + H2O [Vatsyayan 2007]
Inhibitors (-) in Leishmania donovani: guanidine hydrochloride (86% loss of activity at 0.25 M) [Vatsyayan 2007]; tetrahydrofolate (inhibitory at non-saturating concentration of serine, at concentrations above 1.5 mM) [Vatsyayan 2007]; Urea (81% loss of activity at 1M) [Vatsyayan 2007]
KM in Leishmania donovani: 1.6 mM for L-serine [Vatsyayan 2007]; 1.6 mM for serine [Vatsyayan 2007]; 2.4 mM for tetrahydrofolate [Vatsyayan 2007]
Specific activity in Leishmania donovani: 1.79 µmol/min/mg [Vatsyayan 2007]
Source tissue in Leishmania donovani: amastigote [Vatsyayan 2007]; gene is preferentially expressed in the amastigote stage of parasite [Vatsyayan 2007]
Subunits in Leishmania donovani: tetramer (4 * 54000, SDS-PAGE, gel filtration) [Vatsyayan 2007]; tetramer (4 * 54000 Da, gel filtration) [Vatsyayan 2007]
Molecular weight in Leishmania donovani: 54000 Da (SDS-PAGE) [Vatsyayan 2007]; 216000 Da (gel filtration) [Vatsyayan 2007]; 216000 Da (gel filtration, tetramer) [Vatsyayan 2007]
pH optimum in Leishmania donovani: 7.8 [Vatsyayan 2007]; 9 (enzyme retains more than 50% activity at pH 9.0) [Vatsyayan 2007]
pH range in Leishmania donovani: 6-9 [Vatsyayan 2007]
Temperature optimum in Leishmania donovani: 37 °C (assay at) [Vatsyayan 2007]; 40 °C [Vatsyayan 2007]
Temperature range in Leishmania donovani: enzyme is thermally stable up to 45°C where it exhibits 85% activity. At 65°C it loses its activity [Vatsyayan 2007]; 38-60 °C [Vatsyayan 2007]
pI in Leishmania donovani: 8.9 [Vatsyayan 2007]
Thermal stability in Leishmania donovani: stable up to 45°C [Vatsyayan 2007]
Cloning in Leishmania donovani: expressed as a His-tagged fusion protein in Escherichia coli [Vatsyayan 2007]; into pQE60 vector having C terminal His6-tag, expression in Escherichia coli M15 cells [Vatsyayan 2007]
Purification in Leishmania donovani: by Ni2+-NTA affinity chromatography, 95% pure [Vatsyayan 2007]; using Ni-NTA chromatography [Vatsyayan 2007]
Application in Leishmania donovani: medicine (drug target in Leishmania) [Vatsyayan 2007]; medicine (ldSHMT is of medical importance as a drug target since ldSHMT is preferentially expressed in the amastigote stage of parasite which resides in human macrophages) [Vatsyayan 2007]
Natural substrates and products in Shewanella algae: 5,10-methylenetetrahydrofolate + glycine + H2O <=> tetrahydrofolate + L-serine [Jiang 2013a]; the enzyme shows high serine hydroxymethyltransferase activity and L-serine production [Jiang 2013a]; tetrahydrofolate + L-serine <=> 5,10-methylenetetrahydrofolate + glycine + H2O [Jiang 2013a]
Cofactors in Shewanella algae: 5,10-methylenetetrahydrofolate [Jiang 2013a]; pyridoxal 5'-phosphate [Jiang 2013a]; tetrahydrofolate [Jiang 2013a]
Metals and ions in Shewanella algae: Ba2+ (activates) [Jiang 2013a]; Ca2+ (activates) [Jiang 2013a]; K+ (activates) [Jiang 2013a]; Mg2+ (activates) [Jiang 2013a]
Activators (+) in Shewanella algae: CO(NH2)2 (activates) [Jiang 2013a]; EDTA (activates) [Jiang 2013a]
Inhibitors (-) in Shewanella algae: Co2+ (slight inhibition; strong inhibition) [Jiang 2013a]; CTAB (strong inhibition) [Jiang 2013a]; DTT (strong inhibition) [Jiang 2013a]; Fe2+ (slight inhibition) [Jiang 2013a]; Hg2+ (strong inhibition) [Jiang 2013a]; SDS (strong inhibition) [Jiang 2013a]; Zn2+ (strong inhibition) [Jiang 2013a]
Variants in Shewanella algae: the SaSHMT has the potential for industrial applications due to its tolerance of alkaline environment and a relatively high enzymatic conversion rate [Jiang 2013a]
Subunits in Shewanella algae: x * 45300, recombinant GST-tagged enzyme, SDS-PAGE [Jiang 2013a]
Molecular weight in Shewanella algae: 45300 Da (x * 45300, recombinant GST-tagged enzyme, SDS-PAGE) [Jiang 2013a]
pH optimum in Shewanella algae: 7 [Jiang 2013a]
pH range in Shewanella algae: 5.5-9.5 (maximal activity at pH 7.0, 88% of the maximal activity at pH 7.0-8.0, less than 20% of maximal activity at pH 9.5, nearly no activity below pH 5.5) [Jiang 2013a]
Temperature optimum in Shewanella algae: 34 °C [Jiang 2013a]
pH stability in Shewanella algae: 5.5-9 (purified recombinant SaSHMT shows significant stability under weakly acidic and alkaline environment at pH 6.5-9.0. Without any stabilizer at pH 6.5-9.0 for 96 h at 4°C over 80% of maximum activity is retained, at pH 5.5-6.0 less than 80% activity remains, the enzyme is unstable below pH 5.5) [Jiang 2013a]
Thermal stability in Shewanella algae: 40 °C (the enzyme retains over 45% of its maximal activity after incubation at 40°C for 3 h) [Jiang 2013a]
Storage in Shewanella algae: 4°C, purified recombinant enzyme, 96 h, over 60% of maximal activity remains [Jiang 2013a]
Cloning in Shewanella algae: gene glyA, DNA and amino acid sequence determination and analysis, phylogenetic analysis and tree, subcloning in Escherichia coli strain DH5alpha, recombinant expression of GST-tagged enzyme in Escherichia coli strain BL21(DE3) [Jiang 2013a]
Purification in Shewanella algae: recombinant GST-tagged enzyme from Escherichia coli strain Bl21(DE3) by glutathione affinity chromatography [Jiang 2013a]
Natural substrates and products in Psychromonas ingrahamii: 5,10-methylenetetrahydrofolate + glycine + H2O <=> tetrahydrofolate + L-serine [Angelaccio 2014a, Milano 2015, Angelaccio 2014b]; SHMT catalyses the reversible cleavage of several beta-hydroxy amino acids varying in substituent and stereochemistry at Cbeta. The enzyme also has L-threo-beta-phenylserine aldolase activity [Angelaccio 2014a]; tetrahydrofolate + L-serine <=> 5,10-methylenetetrahydrofolate + glycine + H2O [Angelaccio 2014a]
Cofactors in Psychromonas ingrahamii: 5,10-methylenetetrahydrofolate [Angelaccio 2014a, Milano 2015, Angelaccio 2014b]; pyridoxal 5'-phosphate (dependent on) [Angelaccio 2014a, Milano 2015]; tetrahydrofolate [Angelaccio 2014a, Milano 2015, Angelaccio 2014b]; pyridoxal 5'-phosphate (dependent on, cofactor binding triggers a rearrangement of the small domain that moves toward the large domain and screens the pyridoxal 5'-phosphate binding site at the solvent side) [Angelaccio 2014b]
Inhibitors (-) in Psychromonas ingrahamii: formaldehyde (inactivation) [Angelaccio 2014a]
KM in Psychromonas ingrahamii: steady-state kinetics [Angelaccio 2014a]; 0.4 mM for L-serine (pH 7.2, 20°C) [Angelaccio 2014a]
kcat in Psychromonas ingrahamii: 9.25 s-1 for L-serine (pH 7.2, 20°C) [Angelaccio 2014a]
kcat/KM in Psychromonas ingrahamii: 23.13 mM-1 s-1 for L-serine (pH 7.2, 20°C) [Angelaccio 2014a]
Function in Psychromonas ingrahamii: evolution (SHMT is a ubiquitous enzyme and its sequence and structure were conserved during divergent evolution. SHMT belongs to the fold type-I superfamily of PLP-dependent enzymes, a very complex group of proteins arising from an intricate evolutionary process) [Milano 2015]; analysis of buried water clusters in the inner region of the SHMT dimers using the enzyme crystal structure, PDB 4P3M, molecular dynamics, overview [Milano 2015]; physiological function (SHMTs are an important group of pyridoxal-5'-phosphate-dependent enzymes that catalyze the reversible conversion of L-serine and tetrahydropteroylglutamate to glycine and 5,10-methylenetetrahydropteroylglutamate. The enzyme plays a central role in one-carbon unit metabolism. SHMT also catalyzes the H4PteGlu-independent cleavage of many 3-hydroxyamino acids and the decarboxylation of aminomalonate, at rates similar to that of H4PteGlu-dependent serine cleavage) [Milano 2015]; evolution (the enzyme belongs to the fold type-I superfamily of PLP-dependent enzymes) [Angelaccio 2014b]; the enzyme psychrophilic shows high catalytic activity at low temperature and thermolability, three-dimensional structure analysis and structure-function relationship, homology modeling of the holoenzyme form, overview. The apoform enzyme is in an open conformation and possesses four or five (in chain A) disordered loops that interact with the cofactor. Cofactor binding triggers a rearrangement of the small domain that moves toward the large domain and screens the pyridoxal 5'-phosphate binding site at the solvent side [Angelaccio 2014b]; physiological function (SHMTs are an important group of pyridoxal-5'-phosphate-dependent enzymes that catalyze the reversible conversion of L-serine and tetrahydropteroylglutamate to glycine and 5,10-methylenetetrahydropteroylglutamate. The enzyme plays a central role in one-carbon unit metabolism) [Angelaccio 2014b]
Subunits in Psychromonas ingrahamii: dimer (analysis of buried water clusters in the inner region of the SHMT dimers using the enzyme crystal structure, molecular dynamics, overview) [Milano 2015]; dimer (2 * 45050, recombinant N-terminally His-tagged enzyme, mass spectrometry) [Angelaccio 2014b]
Molecular weight in Psychromonas ingrahamii: 45050 Da (2 * 45050, recombinant N-terminally His-tagged enzyme, mass spectrometry) [Angelaccio 2014b]
pH optimum in Psychromonas ingrahamii: 7.2 (assay at) [Angelaccio 2014a]
Temperature optimum in Psychromonas ingrahamii: 20 °C (assay at) [Angelaccio 2014a]
Crystal structure in Psychromonas ingrahamii: purified recombinant enzyme in apoform, mixing of 200 nl of 10 mg/ml protein in 50 mM HEPES, pH 7.2, and 0.2 mM DTT with 200 nl of well solution containing 2M ammonium sulfate, 150 mM sodium chloride, and 100 mM sodium cacodylate, pH 6.5, 4°C, several days, X-ray diffraction structure determination and analysis at 1.85 A resolution, molecular replacement and modeling [Angelaccio 2014b]
Cloning in Psychromonas ingrahamii: gene glyA, recombinant expression of N-terminally His-tagged enzyme in Escherichia coli strain HMS174 (DE3) [Angelaccio 2014b]
Purification in Psychromonas ingrahamii: recombinant N-terminally His-tagged enzyme from Escherichia coli strain HMS174 (DE3) by nickel affinity chromatography [Angelaccio 2014b]
Application in Psychromonas ingrahamii: drug development (the enzyme represents a potential target for chemotherapeutics) [Milano 2015]

Enzyme: EC 2.1.2.1: glycine hydroxymethyltransferase.
Protein in Vigna radiata: mung bean [Rao 1982]; studied in [Ogawa 2000]
Protein in Bombyx mori: studied in [Haque 2019]
Names used in Bombyx mori: serine hydroxymethyltransferase [Haque 2019]; SHMT [Haque 2019]
Protein in Pisum sativum: pea [Bourguignon 1988]; studied in [Appaji Rao 2000, Ogawa 2000, Zhang 2010]
Names used in Pisum sativum: serine hydroxymethyltransferase [Zhang 2010]; SHMT [Zhang 2010]
Protein in Glycine max: soybean [Mitchell 1986]; cultivar Williams 82 [Kandoth 2017]
Names used in Glycine max: Rhg4 [Kandoth 2017]; serine hydroxymethyltransferase [Kandoth 2017]; SHMT08 [Kandoth 2017]
Protein in Glutamicibacter nicotianae: U5TRK6 [Jiang 2015]
Names used in Glutamicibacter nicotianae: GlyA [Jiang 2015]; serine hydroxymethyltransferase [Jiang 2015]; SHMT [Jiang 2015]
Protein in Oryza sativa Japonica Group: cultivar Zhonghua 11 [Wang 2015]; Os03g0738400 (Q10D68) [Fang 2020]; cvs. Kinmaze and Taichung 65 [Matsusaka 2021]
Names used in Oryza sativa Japonica Group: serine hydroxymethyltransferase 1 [Wang 2015]; SHM1 [Wang 2015]; SHMT [Wang 2015, Matsusaka 2021]; Os03g52840 (locus name) [Fang 2020]; OsSHMT [Fang 2020]; serine hydroxymethyltransferase [Fang 2020, Matsusaka 2021]; LCRP [Matsusaka 2021]; SHMT4 [Matsusaka 2021]
Protein in Leishmania donovani: SHMT (Q86LS9) [Vatsyayan 2007]
Names used in Leishmania donovani: serine hydroxymethyltransferase [Vatsyayan 2007]; SHMT [Vatsyayan 2007]
Protein in Shewanella algae: glyA (R9YJZ9) (gene glyA) [Jiang 2013a]
Names used in Shewanella algae: serine hydroxymethyltransferase [Jiang 2013a]; SHMT [Jiang 2013a]
Protein in Psychromonas ingrahamii: glyA (A1SUU0) (gene glyA) [Angelaccio 2014a, Milano 2015]; glyA (A1SUU0) [Angelaccio 2014b]
Names used in Psychromonas ingrahamii: serine hydroxymethyltransferase [Angelaccio 2014a, Milano 2015, Angelaccio 2014b]; SHMT [Angelaccio 2014a, Milano 2015, Angelaccio 2014b]

References:
[Bourguignon 1988] Bourguignon, J.; Neuburger, M.; Douce, R. Resolution and characterization of the glycine-cleavage reaction in pea leaf mitochondria. Properties of the forward reaction catalysed by glycine decarboxylase and serine hydroxymethyltransferase (1988), Biochem. J., 255, 169-178.
[Mitchell 1986] Mitchell, M.K.; Reynolds, P.H.S.; Blevins, D.G. Serine hydroxymethyltransferase from soybean root nodules (1986), Plant Physiol., 81, 553-557.
[Rao 1982] Rao, D.N.; Rao, N.A. Purification and regulatory properties of mung bean (Vigna Radiata L.) serine hydroxymethyltransferase (1982), Plant Physiol., 69, 11-18.
[Appaji Rao 2000] Appaji Rao, N.; Talwar, R.; Savithri, H.S. Molecular organization, catalytic mechanism and function of serine hydroxymethyltransferase - a potential target for cancer chemotherapy (2000), Int. J. Biochem. Cell Biol., 32, 405-416.
[Ogawa 2000] Ogawa, H.; Gomi, T.; Fujioka, M. Serine hydroxymethyltransferase and threonine aldolase: are they identical? (2000), Int. J. Biochem. Cell Biol., 32, 289-301.
[Vatsyayan 2007] Vatsyayan, R.; Roy, U. Molecular cloning and biochemical characterization of Leishmania donovani serine hydroxymethyltransferase (2007), Protein Expr. Purif., 52, 433-440.
[Zhang 2010] Zhang, Y.; Sun, K.; Sandoval, F.J.; Santiago, K.; Roje, S. One-carbon metabolism in plants: characterization of a plastid serine hydroxymethyltransferase (2010), Biochem. J., 430, 97-105.
[Angelaccio 2014a] Angelaccio, S.; Di Salvo, M.; Parroni, A.; Di Bello, A.; Contestabile, R.; Pascarella, S. Structural stability of cold-adapted serine hydroxymethyltransferase, a tool for beta-hydroxy-alpha-amino acid biosynthesis (2014), J. Mol. Catal. B, 110, 171-177.
[Jiang 2013a] Jiang, W.; Xia, B.; Liu, Z. A serine hydroxymethyltransferase from marine bacterium Shewanella algae: Isolation, purification, characterization and l-serine production (2013), Microbiol. Res., 168, 477-484.
[Milano 2015] Milano, T.; Di Salvo, M.L.; Angelaccio, S.; Pascarella, S. Conserved water molecules in bacterial serine hydroxymethyltransferases (2015), Protein Eng. Des. Sel., 28, 415-426.
[Angelaccio 2014b] Angelaccio, S.; Dworkowski, F.; Di Bello, A.; Milano, T.; Capitani, G.; Pascarella, S. Conformational transitions driven by pyridoxal-5-phosphate uptake in the psychrophilic serine hydroxymethyltransferase from Psychromonas ingrahamii (2014), Proteins, 82, 2831-2841.
[Haque 2019] Haque, M.; Hirowatari, A.; Nai, N.; Furuya, S.; Yamamoto, K. Serine hydroxymethyltransferase from the silkworm Bombyx mori Identification, distribution, and biochemical characterization (2019), Arch. Insect Biochem. Physiol., 102, e21594 .
[Jiang 2015] Jiang, W.; Chen, L.; Hu, N.; Yuan, S.; Li, B.; Liu, Z. A novel serine hydroxymethyltransferase from Arthrobacter nicotianae Characterization and improving catalytic efficiency by rational design (2015), BMC Biotechnol., 14, 93 .
[Wang 2015] Wang, D.; Liu, H.; Li, S.; Zhai, G.; Shao, J.; Tao, Y. Characterization and molecular cloning of a serine hydroxymethyltransferase 1 (OsSHM1) in rice (2015), J. Integr. Plant Biol., 57, 745-756 .
[Kandoth 2017] Kandoth, P.K.; Liu, S.; Prenger, E.; Ludwig, A.; Lakhssassi, N.; Heinz, R.; Zhou, Z.; Howland, A.; Gunther, J.; Eidson, S.; Dhroso, A.; LaFayette, P.; Tucker, D.; Johnson, S.; Anderson, J.; Alaswad, A.; Cianzio, S.R.; Parrott, W.A.; Korkin, D.; Meksem, K.; Mitchum, M.G. Systematic mutagenesis of serine hydroxymethyltransferase reveals an essential role in nematode resistance (2017), Plant Physiol., 175, 1370-1380 .
[Fang 2020] Fang, C.; Zhang, P.; Li, L.; Yang, L.; Mu, D.; Yan, X.; Li, Z.; Lin, W. Serine hydroxymethyltransferase localised in the endoplasmic reticulum plays a role in scavenging H2O2 to enhance rice chilling tolerance (2020), BMC Plant Biol., 20, 236.
[Matsusaka 2021] Matsusaka, H.; Fukuda, M.; Elakhdar, A.; Kumamaru, T. Serine hydroxymethyltransferase participates in the synthesis of cysteine-rich storage proteins in rice seed (2021), Plant Sci., 312, 111049.